Relations of Homo sapiens MIR198 in Comparative Toxicogenomics Database, through Pathway Commons
Pathway Commons computed the links between genes from records about chemicals. Many just mean that two genes share a chemical or a treatment in the cited papers.

MIR198 has its expression controlled by IL6 [PMID 17621267].
MIR198 is affected by 17beta-estradiol [PMID 22950660]; 5-aza-2'-deoxycytidine [PMID 17621267]; Benzo[k]fluoranthene [PMID 23993976]; Resveratrol [PMID 25605016]; Silver [PMID 26551752]; acrolein [PMID 24812010]; arsenite(3-) [PMID 22728250]; progesterone [PMID 22950660]; tetraphene [PMID 23993976].